Pathway figure: The metabolic pathway in placental cells
Paper: Fluid shear stress induces a shift from glycolytic to amino acid pathway in human trophoblasts. Beatrice Anna Brugger, et al. Cell Biosci. 2023;13(NA):163. PMC10492287, F9
Text mining of the figure suggests these Homo sapiens genes: GOT1, HK2, PFKP, GOT2, SLC7A8, LAT2

Caption: Summary of the metabolic pathway in placental cells. Summary of the metabolism in cells and tissue exposed to shear stress. The main glucose transporter GLUT1 is downregulated, and lower glucose levels in the cells and higher glucose levels in the supernatant were observed. Genes involved in the glycolytic pathway, like HK2, PFKP and PGK1 are also downregulated in cells treated under flow conditions. Products of the glycolytic pathway, like pyruvate and the downstream product lactate are upregulated in cells and supernatant exposed to fluidic flow. A second pathway was observed, which could handle the energy maintenance in cause of low glucose consumption and downregulated glycolysis. Amino acid transporter SLC7A8 is upregulated in cells treated under flow conditions, as well as the enzymes GOT1 and GOT2. Product from the conversion from cysteine to pyruvate is glutamic acid, which is upregulated in cells exposed to shear stress
